Candidate Homo sapiens genes, from OCR of the figure and alias matching: ATR, ATM, CDK1, BID, BCL2, BAX, OMP

Caption: Functions of caspase-2 in DNA damage and cellular stress. After DNA double-strand breaks (DSBs), ataxia telangiectasia mutated (ATM) and ATM-related (ATR) kinases are activated and, in turn, phosphorylate and activate several target proteins, including checkpoint kinase 1 (Chk1) and Chk2. Chk2 activates the p53 response pathway, which can lead to cell cycle arrest. ATM/ATR activation leads to the activation of caspase-2 and apoptosis, following irreparable DNA damage by an unknown mechanism. ATR also activates Chk1, which can then act in a feedback loop to negatively regulate ATR and inhibit further activation of nuclear caspase-2. DNA-dependent protein kinase (DNA-PK) is also activated by DSBs, probably by activation of ATM/ATR, then forms a complex with p53-inducible protein with a death domain (PIDD) and caspase-2 (DNA-PK PIDDosome). This complex phosphorylates and activates caspase-2, which then initiates non-homologous end-joining (NHEJ) and DNA repair. Caspase-2 is also activated by other stress signals such as metabolic and endoplasmic reticulum (ER) stress, cytotoxic drugs, and reactive oxygen species (ROS)). Heat shock recruits RAIDD (receptor-interacting protein-associated ICH-1/CED-3 homologous protein with a death domain), which also activates caspase-2 (inhibited by HSP90α). Ca2+/calmodulin-dependent kinase II (CaMKII) inhibits caspase-2 activation and cell death in oocytes. Activated cytosolic caspase-2 cleaves Bid to its truncated form (tBid), which induces mitochondrial outer membrane permeability (MOMP), activation of caspase-9 and -3, and eventual apoptosis. P = phosphorous; PUMA = p53-upregulated mediator of apoptosis.
Paper: The Role of Caspase-2 in Regulating Cell Fate. Vasanthy Vigneswara, et al. Cells. 2020 May;9(5):1259. PMC7290664, F6
Pathway figure: Functions of caspase-2 in DNA damage and cellular stress
